Text mining of the figure suggests these Homo sapiens genes: IRF6, TLR4, TLR1, TLR2, TLR3, TLR5, TLR6, TLR7, TLR8, TLR9, TLR10, NFKB1, IKBKG, CHUK, IKBKB, IKBKE, TBK1, REL, RELA, SYT1, GORASP1, WNK1

Caption: Prolonged exposure to a music-enriched environment attenuates LPS-induced intestinal inflammation in chickens by modulating the oxidative-antioxidative response and the TLR4/NF-κB signaling pathway in the gut
Paper: Music intervention mitigates LPS-induced gut barrier disruption and immune stress in broilers via TLR4/NF-κB regulation. Shengzi Jin, et al. Poult Sci. 2025 Jul;104(7). PMC12059385, F6
Pathway figure: Music intervention mitigates LPS-induced gut barrier disruption and immune stress in broilers via TLR4/NFKB regulation
